Reaction: cholesteryl (4Z,7Z,10Z,13Z,16Z,19Z)-docosahexaenoate + H2O = H(+) + (4Z,7Z,10Z,13Z,16Z,19Z)-docosahexaenoate + cholesterol
Mass and charge balanced.
Compounds:
- cholesteryl (4Z,7Z,10Z,13Z,16Z,19Z)-docosahexaenoate (MNXM1103473; chebi:74102), C49H76O2, charge 0, SMILES CC/C=C\C/C=C\C/C=C\C/C=C\C/C=C\C/C=C\CCC(=O)O[C@H]1CC[C@@]2(C)C(=CC[C@H]3[C@@H]4CC[C@H]([C@H](C)CCCC(C)C)[C@@]4(C)CC[C@@H]32)C1
- H2O (WATER; mnx:WATER), H2O, charge 0, SMILES [H]O[H]
- H(+) (MNXM1; mnx:PROTON), H, charge 1, SMILES [H+]
- (4Z,7Z,10Z,13Z,16Z,19Z)-docosahexaenoate (MNXM7161; chebi:77016), C22H31O2, charge -1, SMILES CC/C=C\C/C=C\C/C=C\C/C=C\C/C=C\C/C=C\CCC(=O)[O-]
- cholesterol (MNXM726122; chebi:16113), C27H46O, charge 0, SMILES CC(C)CCC[C@@H](C)[C@H]1CC[C@H]2[C@@H]3CC=C4C[C@@H](O)CC[C@]4(C)[C@H]3CC[C@]12C

The same reaction in each source database:
- BiGG: H+ + Chsterol c + Cervonic acid, C22:6 n-3 = H2O H2O + Cholest-5-En-3Beta-Yl (4Z,7Z,10Z,13Z,16Z,19Z-Docosahexaenoate)
- MetaCyc: CE(22:6) + H2O => cholesterol + (4Z,7Z,10Z,13Z,16Z,19Z)-docosahexaenoate + H+
- VMH: Water + Cholest-5-En-3Beta-Yl (4Z,7Z,10Z,13Z,16Z,19Z-Docosahexaenoate) => h + cholesterol + cervonic acid, C22:6 n-3

Names: Steryl-Ester Acylhydrolase; sterol esterase
EC numbers: 3.1.1.13 (sterol esterase)
Source identifiers: BiGG HMR_3727, MetaCyc RXN-23572, VMH HMR_3581, VMH HMR_3727
MetaNetX MNXR158803
